Enzyme: Deleted entry
EC 3.2.1.12
Class: Hydrolases > Glycosylases > Glycosidases, i.e. enzymes that hydrolyse O- and S-glycosyl compounds

Comment
- Deleted entry: cycloheptaglucanase. Now included with EC 3.2.1.54 cyclomaltodextrinase

History
- EC 3.2.1.12 created 1961, deleted 1976
